MYLK4 (Homo sapiens): relations recorded in Comparative Toxicogenomics Database

MYLK4 is affected by O-methyleugenol [PMID 32234424]; benzo[a]pyrene [PMID 27901495, 32234424]; benzo[e]pyrene [PMID 30157460]; bisphenol A [PMID 25594700, 29275510, 31601247]; butanal [PMID 26079696]; crocidolite asbestos [PMID 29523930]; fulvestrant [PMID 31601247]; methapyrilene [PMID 30157460]; paracetamol [PMID 22230336]; pentanal [PMID 26079696].